nitroarene dioxygenase
Rhea reaction RHEA:57780

Enzyme classification: EC 1.14.12.23, nitroarene dioxygenase
Equation: 2-chloro-4-nitrotoluene + NADH + O2 = 3-chloro-4-methylcatechol + nitrite + NAD(+)
Left side:
- 2-chloro-4-nitrotoluene: CHEBI:142283; formula C7H6ClNO2, charge 0; SMILES Cc1ccc([N+](=O)[O-])cc1Cl
- NADH [NADH(2−)]: CHEBI:57945; formula C21H27N7O14P2, charge -2; SMILES NC(=O)C1=CN([C@@H]2O[C@H](COP(=O)([O-])OP(=O)([O-])OC[C@H]3O[C@@H](n4cnc5c(N)ncnc54)[C@H](O)[C@@H]3O)[C@@H](O)[C@H]2O)C=CC1
- O2 [dioxygen]: CHEBI:15379; formula O2, charge 0; SMILES O=O
Right side:
- 3-chloro-4-methylcatechol: CHEBI:142284; formula C7H7ClO2, charge 0; SMILES Cc1ccc(O)c(O)c1Cl
- nitrite: CHEBI:16301; formula NO2, charge -1; SMILES O=N[O-]
- NAD(+) [NAD(1−)]: CHEBI:57540; formula C21H26N7O14P2, charge -1; SMILES NC(=O)c1ccc[n+]([C@@H]2O[C@H](COP(=O)([O-])OP(=O)([O-])OC[C@H]3O[C@@H](n4cnc5c(N)ncnc54)[C@H](O)[C@@H]3O)[C@@H](O)[C@H]2O)c1
Reaction SMILES (left to right): CC1=C(Cl)C=C([N+](=O)[O-])C=C1.NC(=O)C1=CN([C@@H]2O[C@H](COP(=O)([O-])OP(=O)([O-])OC[C@H]3O[C@@H](N4C=NC5=C4N=CN=C5N)[C@H](O)[C@@H]3O)[C@@H](O)[C@H]2O)C=CC1.O=O>>CC1=C(Cl)C(O)=C(O)C=C1.O=N[O-].NC(=O)C1=CC=C[N+]([C@@H]2O[C@H](COP(=O)([O-])OP(=O)([O-])OC[C@H]3O[C@@H](N4C=NC5=C4N=CN=C5N)[C@H](O)[C@@H]3O)[C@@H](O)[C@H]2O)=C1
Status: approved, chemically balanced.
Cross-references: MetaCyc RXN-16802

Literature: PMID:11823201
